GDP-D-mannuronate (cpd00719) in ModelSEED biochemistry

formula C16H20N5O17P2, charge -3, mass 616.0; SMILES Nc1nc2c(ncn2[C@@H]2O[C@H](COP(=O)([O-])OP(=O)([O-])O[C@H]3O[C@H](C(=O)[O-])[C@@H](O)[C@H](O)[C@@H]3O)[C@@H](O)[C@H]2O)c(=O)[nH]1; InChIKey DNBSDUDYNPJVCN-ZXTXFPBHSA-K

Synonyms: GDP-D-mannuronic acid; GDP-alpha-D-mannuronate; GDP-alpha-D-mannuronate(3-); GDP-alpha-D-mannuronic acid; GDP-mannuronate; GDP-mannuronic acid; guanosine 5'-[3-(alpha-D-mannopyranosyluronate) diphosphate]

KEGG C00976; MetaCyc CPD-1828; ChEBI 84886

Formed in:
- H2O + 2 NAD + GDP-mannose <=> 2 NADH + 3 H+ + GDP-D-mannuronate (rxn00638, EC 1.1.1.132)
- GDP => GDP-D-mannuronate (rxn06318, EC 2.4.1.33)
- GDP-guluronate => H+ + GDP-D-mannuronate (rxn25877)
Consumed in:
- 2 GDP-D-mannuronate <=> 2 GDP + Alginate (rxn13805)
- GDP-D-mannuronate + GDP-guluronate <=> ALGINATE (rxn25878)
- GDP-D-mannuronate <=> GDP + H+ + Poly-beta-D-Mannuronate (rxn45557, EC 2.4.1.33)
- GDP-D-mannuronate + [(1->4)-beta-D-mannuronosyl](n) <=> GDP + H+ + [(1->4)-beta-D-mannuronosyl](n+1) (rxn52363)